# PHLPP1 (PH domain and leucine rich repeat protein phosphatase 1)

Organism: Homo sapiens
Source: PhosphoSitePlus regulatory sites

Modified sites with a known effect (15):
- S317 phosphorylation: GGWSRRAsPAPSDSS | process: cell cycle regulation | PMID 33397691
- S321 phosphorylation: RRASPAPsDSSPGEP | process: cell cycle regulation | PMID 33397691
- S323 phosphorylation: ASPAPSDsSPGEPFV | process: cell cycle regulation | PMID 33397691
- S324 phosphorylation: SPAPSDSsPGEPFVG | process: cell cycle regulation | PMID 33397691
- S335 phosphorylation: PFVGGPVsSPRAPRP | process: cell cycle regulation | PMID 33397691
- S336 phosphorylation: FVGGPVSsPRAPRPV | process: cell cycle regulation | PMID 33397691
- S345 phosphorylation: RAPRPVVsDTESFSL | process: cell cycle regulation | PMID 33397691
- T409 phosphorylation: QPLPLPQtASSPQPQ | process: cell cycle regulation | PMID 33397691
- S411 phosphorylation: LPLPQTAsSPQPQQK | process: cell cycle regulation | PMID 33397691
- S412 phosphorylation: PLPQTASsPQPQQKA | process: cell cycle regulation | PMID 33397691
- S425 phosphorylation: KAPRAIDsPGGAVRE | process: cell cycle regulation | PMID 33397691
- S450 phosphorylation: VAPGGLQsTPGRSGV | process: cell cycle regulation | PMID 33397691
- T451 phosphorylation: APGGLQStPGRSGVT | process: cell cycle regulation | PMID 33397691
- S1359 phosphorylation: VPRPHVQsVLLTPQD | domain PP2C | function: protein degradation | note: PHLPP phosphorylation induces degradation and Akt1 activation negatively regulates degradation. | PMID 19797085
- T1363 phosphorylation: HVQSVLLtPQDEFFI | domain PP2C | function: protein degradation | note: PHLPP phosphorylation induces degradation and Akt1 activation negatively regulates degradation. | PMID 19797085

Protein type: EC 3.1.3.16; PHOSPHATASE; Protein phosphatase, Ser/Thr (non-receptor); Tumor suppressor
UniProt: O60346
